MNXR156347: Transport of 3-Hydroxy-3-Methyl-Glutarate

Reaction: 3-hydroxy-3-methylglutarate [side 1] = 3-hydroxy-3-methylglutarate [side 2]
Mass and charge balanced. Transport between compartments.

The same reaction in each source database:
- BiGG 3H3MGLTte (Transport of 3-Hydroxy-3-Methyl-Glutarate): 3-Hydroxy-3-Methyl-Glutarate [extracellular] = 3-Hydroxy-3-Methyl-Glutarate [cytosol]
- BiGG EX_3h3mglt_e (Exchange of 3-Hydroxy-3-Methyl-Glutarate): 3-Hydroxy-3-Methyl-Glutarate [model boundary] = 3-Hydroxy-3-Methyl-Glutarate [extracellular]
- VMH 3H3MGLTte: 3-Hydroxy-3-Methyl-Glutarate [cytosol] => 3-Hydroxy-3-Methyl-Glutarate [extracellular]
